Autophagosome assembly via ATG2A phosphatidylserine transfer (Human)
Organism: Homo sapiens
Type: Gene Ontology causal activity model
Curated with GO AI HUB. ATG2A transfers phosphatidylserine from the ER (supplied by the TMEM41B scramblase) to the phagophore, where ATG9A scrambles it; the TOM70-TOM40 (TOM complex) recruits ATG2A to the MAM, in autophagosome assembly.

Activities in causal order:
1. phospholipid scramblase activity, enabled by TMEM41B [PMID 33929485]
   3-sn-phosphatidyl-L-serine(1-) (located in lumenal side of endoplasmic reticulum membrane) => 3-sn-phosphatidyl-L-serine(1-) (located in cytoplasmic side of endoplasmic reticulum membrane) [PMID 33929485]
   occurs in: endoplasmic reticulum membrane [PMID 30093494]
   part of: autophagosome assembly [PMID 30093494]

2. phospholipid scramblase activity, enabled by ATG9A [PMID 33106659]
   3-sn-phosphatidyl-L-serine(1-) (located in phagophore) => 3-sn-phosphatidyl-L-serine(1-) (located in phagophore assembly site) [PMID 33106659]
   occurs in: phagophore assembly site [PMID 22456507]
   part of: autophagosome assembly [PMID 33106659]

3. protein-membrane adaptor activity, enabled by mitochondrial outer membrane translocase complex (made of TOMM40, TOMM70) [PMID 31412244]
   input: ATG2A [PMID 31412244]
   occurs in: mitochondria-associated endoplasmic reticulum membrane contact site [PMID 31412244]
   part of: protein localization to phagophore assembly site (part of autophagosome assembly) [PMID 31412244]
   directly positively regulates (+) step 6 (ATG2A phosphatidylserine transfer activity) [PMID 31412244]

4. protein-membrane adaptor activity, enabled by WDR45 [PMID 31271352]
   input: ATG2A [PMID 31271352]
   occurs in: phagophore assembly site [PMID 28561066]
   part of: autophagosome assembly [PMID 28561066]
   directly positively regulates (+) step 6 (ATG2A phosphatidylserine transfer activity) [PMID 31271352]

5. protein-membrane adaptor activity, enabled by MOSPD3 [PMID 42842923]
   input: ATG2A [PMID 42842923]
   occurs in: endoplasmic reticulum membrane [PMID 42842923]
   part of: autophagosome assembly [PMID 42842923]
   directly positively regulates (+) step 6 (ATG2A phosphatidylserine transfer activity) [PMID 42842923]

6. phosphatidylserine transfer activity, enabled by ATG2A [PMID 30952800]
   3-sn-phosphatidyl-L-serine(1-) (located in cytoplasmic side of endoplasmic reticulum membrane) => 3-sn-phosphatidyl-L-serine(1-) (located in phagophore) [PMID 30952800]
   occurs in: mitochondria-associated endoplasmic reticulum membrane contact site [PMID 31412244]
   part of: autophagosome assembly [PMID 30952800]

Gene products: ATG2A, ATG9A, MOSPD3, TMEM41B, TOMM40, TOMM70, WDR45